MNXR106391: NADPH:ferricytochrome oxidoreductase

Reaction: 2 Ferrocytochrome (MNXM5750) + NADP(+) (MNXM5) = 2 Ferricytochrome (MNXM731978) + NADPH (MNXM738702)
Not balanced or not checked.
Compounds:
- Ferrocytochrome (MNXM5750; hmdb:HMDB0012947), C33H32FeN4O4, charge 2, SMILES C=CC1=C2C=C3C(C)=C(C)C4=[N+]3[Fe]35N6C(=C4)C(C)=C(CCC(=O)O)C6=CC4=[N+]3C(=CC(=C1C)N25)C(C)=C4CCC(=O)O
- NADP(+) (MNXM5; chebi:58349), C21H25N7O17P3, charge -3, SMILES NC(=O)C1=CC=C[N+]([C@@H]2O[C@H](COP(=O)([O-])OP(=O)([O-])OC[C@H]3O[C@@H](N4C=NC5=C4N=CN=C5N)[C@H](OP(=O)([O-])[O-])[C@@H]3O)[C@@H](O)[C@H]2O)=C1
- Ferricytochrome (MNXM731978; keggC:C00923)
- NADPH (MNXM738702; chebi:57783), C21H26N7O17P3, charge -4, SMILES NC(=O)C1=CN([C@@H]2O[C@H](COP(=O)([O-])OP(=O)([O-])OC[C@H]3O[C@@H](N4C=NC5=C4N=CN=C5N)[C@H](OP(=O)([O-])[O-])[C@@H]3O)[C@@H](O)[C@H]2O)C=CC1
EC numbers: 1.6.2.4 (NADPH--hemoprotein reductase)

The same reaction in each source database:
- KEGG R00106 (NADPH:ferricytochrome oxidoreductase): NADPH + 2 Ferricytochrome <=> NADP+ + 2 Ferrocytochrome + H+
